MNXR206986: reaction in the MetaNetX namespace

Reaction: tolfenamic acid (MNXM144892) [side 1] = tolfenamic acid (MNXM144892) [side 2]
Mass and charge balanced. Transport between compartments.

The same reaction in each source database:
- VMH TLF_Ate: Tolfenamic Acid [cytosol] => Tolfenamic Acid [extracellular]
- VMH TLF_Atepp: Tolfenamic Acid [cytosol] => Tolfenamic Acid [periplasm]
- VMH TLF_Atex: Tolfenamic Acid [extracellular] => Tolfenamic Acid [periplasm]
